TGOLN2 (trans-golgi network protein 2)
Signalling relations curated in SPIKE. Organism: Homo sapiens.

Upstream: MYC inhibits (-) TGOLN2 by transcription regulation. MYC putative target genes [Zeller 2006, PMID 17093053]
Interacts with: PLCG1 [PMID 17474147]; PIK3R1 [PMID 17474147]; MTTP [PMID 17474147]; ITGB1 (IP) [PMID 16189514]; GGA3 [PMID 16977309]; FYN [PMID 17474147]; IGF2R [PMID 16977309]; SLK [PMID 17474147]; NCK1 [PMID 17474147]; ABL1 [PMID 17474147]; AHSA1 [PMID 17474147]; AP1M1 (IP) [PMID 16189514]; CRK [PMID 17474147]; GRB2 [PMID 17474147]; AP1M2 (IP) [PMID 16189514]; FURIN [PMID 16977309]; NCSTN [PMID 18201567]